Curated chemical-gene interactions, Comparative Toxicogenomics Database
Organism: Homo sapiens

The compound results in decreased activity of protein:
- AKR1B10, AKR1C3, CBR1 (PMID 35065925)

The compound results in increased expression of mRNA:
- CYP1A2 (PMID 15672752)

The compound results in increased activity of protein:
- ESR1 (PMID 12623674)

Interactions in context:
- the compound inhibits the reaction [CBR1 protein results in increased metabolism of Daunorubicin] (PMID 30849340)
- the compound inhibits the reaction [CBR1 protein results in increased reduction of 2,3-hexanedione] (PMID 30849340)

Compound: isoxanthohumol (MeSH C512910)
